Adenoma, Monomorphic
Organism: Homo sapiens
Source: DisGeNet, disease

Members (32):
ABCG2, AIP, ALOX5, AMACR, APC, ATP1A1, ATP2A3, ATP2B3, BCL2, BCL2L1, CACNA1D, CTNNB1, CYP1B1, GJA1, GJB1, IGF1, KCNJ5, KRAS, MTRR, MUC2, NF1, PRL, PTMA, SELENOP, SLC19A1, SUZ12, TCN2, TP53, TRPM7, TSHR, TXNRD1, VHL